MNXR121549: 4-galactosyl-N-acetylglucosaminide 3-alpha-L-fucosyltransferase

Reaction: GDP (MNXM1103285) + a VIM-2 epitope (MNXM164497) = GDP-beta-L-fucose (MNXM1364176) + alphaNeuNAc-(2->3)-betaGal-(1->4)-betaGlcNAc-(1->3)-betaGal-(1->4)-betaGlcNAc-R (MNXM166995)
Not balanced or not checked.
Compounds:
- GDP (MNXM1103285; chebi:58189), C10H12N5O11P2, charge -3, SMILES NC1=NC2=C(N=CN2[C@@H]2O[C@H](COP(=O)([O-])OP(=O)([O-])[O-])[C@@H](O)[C@H]2O)C(=O)N1
- a VIM-2 epitope (MNXM164497; metacycM:VIM-2), C45H73N3O33*, charge -1, SMILES [*]O[C@@H]1O[C@H](CO)[C@@H](O[C@@H]2O[C@H](CO)[C@H](O)[C@H](O[C@@H]3O[C@H](CO)[C@@H](O[C@@H]4O[C@H](CO)[C@H](O)[C@H](O[C@@]5(C(=O)[O-])C[C@H](O)[C@@H](NC(C)=O)[C@H]([C@H](O)[C@H](O)CO)O5)[C@H]4O)[C@H](O)[C@H]3NC(C)=O)[C@H]2O)[C@H](O[C@@H]2O[C@@H](C)[C@@H](O)[C@@H](O)[C@@H]2O)[C@H]1NC(C)=O
- GDP-beta-L-fucose (MNXM1364176; chebi:57273), C16H23N5O15P2, charge -2, SMILES C[C@@H]1O[C@H](OP(=O)([O-])OP(=O)([O-])OC[C@H]2O[C@@H](N3C=NC4=C3N=C(N)NC4=O)[C@H](O)[C@@H]2O)[C@@H](O)[C@H](O)[C@@H]1O
- alphaNeuNAc-(2->3)-betaGal-(1->4)-betaGlcNAc-(1->3)-betaGal-(1->4)-betaGlcNAc-R (MNXM166995; metacycM:CPD-19517), C39H63N3O29*, charge -1, SMILES [*]O[C@@H]1O[C@H](CO)[C@@H](O[C@@H]2O[C@H](CO)[C@H](O)[C@H](O[C@@H]3O[C@H](CO)[C@@H](O[C@@H]4O[C@H](CO)[C@H](O)[C@H](O[C@@]5(C(=O)[O-])C[C@H](O)[C@@H](NC(C)=O)[C@H]([C@H](O)[C@H](O)CO)O5)[C@H]4O)[C@H](O)[C@H]3NC(C)=O)[C@H]2O)[C@H](O)[C@H]1NC(C)=O
EC numbers: 2.4.1.152 (4-galactosyl-N-acetylglucosaminide 3-alpha-L-fucosyltransferase)

The same reaction in each source database:
- MetaCyc RXN-18260: GDP-beta-L-fucose + alphaNeuNAc-(2->3)-betaGal-(1->4)-betaGlcNAc-(1->3)-betaGal-(1->4)-betaGlcNAc-R => a VIM-2 epitope + H+ + GDP
- ModelSEED rxn41982: GDP-beta-L-fucose + CPD-19517 = GDP + VIM-2
